Target: ARFGAP3
Organism: Homo sapiens
Identifier: Q9NP61
Protein name: ADP-ribosylation factor GTPase-activating protein 3

Regulation collected from pathway and interaction resources:
1. Signalling regulators without a cited paper, each activates ARFGAP3: ARFGAP1 [Wang]
2. AR (Androgen receptor) regulates transcription of ARFGAP3 [HTRIdb; PMID 20610535]

Intercellular roles and location: intracellular